Relations of Homo sapiens KRT19P1 in Comparative Toxicogenomics Database, through Pathway Commons

KRT19P1 is affected by ethylparaben [PMID 37690743].